Organism: Corynebacterium glutamicum (strain ATCC 13032 / DSM 20300 / JCM 1318 / BCRC 11384 / CCUG 27702 / LMG 3730 / NBRC 12168 / NCIMB 10025 / NRRL B-2784 / 534)

Sub-pathway: AMP from ADP
Step 1 of 1: Adenylate kinase, gene adk (Cgl0556), UniProt P49973, EC 2.7.4.3
  AMP + ATP = 2 ADP [RHEA:12973]
  Location: Cytoplasm
  Function: Catalyzes the reversible transfer of the terminal phosphate group between ATP and AMP. Plays an important role in cellular energy homeostasis and in adenine nucleotide metabolism.
  Evidence for the pathway: by sequence model

Sub-pathway: AMP from adenine
Step 1 of 1: Adenine phosphoribosyltransferase, gene apt (Cgl1654), UniProt O87330, EC 2.4.2.7
  AMP + diphosphate = 5-phospho-alpha-D-ribose 1-diphosphate + adenine [RHEA:16609]
  Location: Cytoplasm
  Evidence for the pathway: by sequence model

Pathway: AMP biosynthesis via salvage pathway (purine metabolism) in Corynebacterium glutamicum (strain ATCC 13032 / DSM 20300 / JCM 1318 / BCRC 11384 / CCUG 27702 / LMG 3730 / NBRC 12168 / NCIMB 10025 / NRRL B-2784 / 534).
